2,4-Dichlorophenoxyacetic Acid degradation pathway (EAWAG Biocatalysis/Biodegradation Database)

2,4-Dichlorophenoxyacetic acid (2,4-D), a chlorinated phenoxy compound, functions as a systemic herbicide and is used to control many types of broadleaf weeds. It is used in cultivated agriculture and in pasture and rangeland applications, forest management, home and garden situations and for the control of aquatic vegetation.
The wide use of this compound has prompted interest in its biodegradation. Alcaligenes eutrophus and other bacteria can degrade 2,4-D through 2,4-dichlorophenol, 3,5-dichlorocatechol, and ortho cleavage of this catechol (Fukumori & Hausinger, 1993). Alternatively, Axotobacter chroococcum first removes the chloride in the 2 position to produce 4-chlorophenoxyacetate, 4-chlorophenol, and 4-chlorocatechol, again with ortho cleavage of this catechol (Balajee and Mahadevan, 1993). 2,4-D biodegradation by this pathway branch may produce a byproduct antibiotic protoanemonin, which can be degraded to cis-acetylacrylate by a dienelactone hydrolase of Pseudomonas sp. strain B13 (Brückmann et al., 1998). Comamonas testosteroni JH5 can cleave 4-chlorocatechol by a meta pathway, forming 5-chloro-2-hydroxymuonate semialdehyde which can be further transformed by a 2-hydroxymuconic semialdehyde dehydrogenase or a 2-hydroxymuconic semialdehyde hydrolase. Dehydrogenation is the major route, however the hydrolase step is also of physiological significance. Both branches lead to 5-chloro-2-oxopent-4-eneoate. This does not accumulate, and stoichiometric chloride is quickly released, but the exact route of chloride elimination is not known (Hollender et al., 1997). Pseudomonas cepacia P166 can move the chloride in 5-chloro-2-oxopent-4-eneoate through 5-chloro-4-hydroxy-2-oxopentanate to chloroacetate. Chloroacetate accumulates transiently, and stoichiometric dehalogenation is observed (Arensdorf & Focht, 1995).
The following is a text-format 2,4-D degradation pathway map. Organisms which can initiate the pathway are given, but other organisms may also carry out later steps. Follow the links for more information on compounds or reactions.
Organisms known to start this pathway: Alcaligenes eutrophus; Arthrobacter sp.; Azotobacter chroococcum; Burkholderia cepacia; Comamonas testosteroni JH5; Flavobacterium sp.; Pseudomonas cepacia P166; Ralstonia eutropha.

Reactions in order from the starting compound:
1. 2,4-Dichlorophenoxyacetic acid + O2 + 2-oxoglutarate => Glyoxylate + 2,4-Dichlorophenol + H2O + H+ + CO2 + succinate; catalysed by 2,4-dichlorophenoxyacetate alpha-ketoglutarate dioxygenase (EC 1.14.11.-); rule bt0023: aromatic-aliphatic Ether to Phenol derivative + Aldehyde; reference: Fukumori F, Hausinger RP. J Biol Chem (1993) 268(32): 24311-7.
2. 2,4-Dichlorophenoxyacetic acid + H+ + 2e- => 4-Chlorophenoxyacetate + Cl-; catalysed by 2,4-dichlorophenoxyacetate reductive dehalogenase (EC 1.97.1.-); rule bt0029: organoHalide to RH; reference: Balajee S, Mahadevan A. Xenobiotica (1990) 20(6): 607-17.
3. 2,4-Dichlorophenol + O2 + NADPH => 3,5-Dichlorocatechol + OH- + NADP+; catalysed by 2,4-dichlorophenol hydroxylase (EC 1.14.13.20); rule bt0014: 1-Hydroxy-2-unsubstituted aromatic to 1,2-Dihydroxyaromatic; reference: Radjendirane V, Bhat MA, Vaidyanathan CS. Arch Biochem Biophys (1991) 288(1): 169-76.
4. 4-Chlorophenoxyacetate + O2 + 2H+ + 2e- => Glyoxylate + 4-Chlorophenol + H2O; catalysed by 4-chlorophenoxyacetate monooxygenase (EC 1.14.-.-); rule bt0023: aromatic-aliphatic Ether to Phenol derivative + Aldehyde; reference: Balajee S, Mahadevan A. Xenobiotica (1990) 20(6): 607-17.
5. 3,5-Dichlorocatechol + O2 => 2,4-Dichloro-cis,cis-muconate + 2H+; catalysed by 3,5-dichlorocatechol 1,2-dioxygenase (EC 1.13.11.-); rule bt0254: vic-Dihydroxyaromatic to intradiol ring cleavage; reference: Bhat MA, Ishida T, Horiike K, Vaidyanathan CS, Nozaki M. Arch Biochem Biophys (1993) 300(2): 738-46.
6. 4-Chlorophenol + NADH + H+ + O2 => 4-Chlorocatechol + NAD+ + H2O; catalysed by 2,4-dichlorophenol hydroxylase (EC 1.14.13.20); rule bt0014: 1-Hydroxy-2-unsubstituted aromatic to 1,2-Dihydroxyaromatic; reference: Beadle CA, Smith AR. Eur J Biochem (1982) 123(2): 323-32.
7. 2,4-Dichloro-cis,cis-muconate => trans-2-Chlorodienelactone + Cl-; catalysed by dichloromuconate cycloisomerase (EC 5.5.1.11); rule bt0181: 2-Halo-cis,cis-muconate to trans-Dienelactone derivative; reference: Ghosal D, You IS. Gene (1989) 83(2): 225-32.
8. 4-Chlorocatechol + O2 => 3-Chloro-cis,cis-muconate + 2H+; catalysed by catechol 1,2-dioxygenase (EC 1.13.11.1); rule bt0254: vic-Dihydroxyaromatic to intradiol ring cleavage; reference: Balajee S, Mahadevan A. Xenobiotica (1990) 20(6): 607-17.
9. 4-Chlorocatechol + O2 => 5-Chloro-2-hydroxymuconic semialdehyde + H+; catalysed by catechol 2,3-dioxygenase (EC 1.13.11.2); rule bt0008: vic-Dihydroxybenzenoid to extradiol ring cleavage; reference: Noh SJ, Kim Y, Min KH, Karegoudar TB, Kim CK. Mol Cells (2000) 10(4): 475-9.
10. trans-2-Chlorodienelactone => cis-2-Chlorodienelactone; catalysed by 2-chlorodienlactone isomerase (EC 5.2.1.-); reference: van der Meer JR, Eggen RI, Zehnder AJ, de Vos WM. J Bacteriol (1991) 173(8): 2425-34.
11. 3-Chloro-cis,cis-muconate => 4-Methylenebut-2-en-4-olide + Cl- + CO2; catalysed by muconate cycloisomerase (EC 5.5.1.1); rule bt0206: 3-Halo-cis,cis-muconate derivative to cis-4-Carboxymethylenebut-2-en-4-olide derivative; rule bt0051: 2- or 3- substituted Carboxylate to RH + CO2; reference: Helin S, Kahn PC, Guha BL, Mallows DG, Goldman A. J Mol Biol (1995) 254(5): 918-41.
12. 3-Chloro-cis,cis-muconate => cis-4-Carboxymethylenebut-2-en-4-olide + Cl-; catalysed by chloromuconate cycloisomerase (EC 5.5.1.7); rule bt0206: 3-Halo-cis,cis-muconate derivative to cis-4-Carboxymethylenebut-2-en-4-olide derivative; reference: Hammer A, Hildenbrand T, Hoier H, Ngai KL, Schlomann M, Stezowski JJ. J Mol Biol (1993) 232(1): 305-7.
13. 5-Chloro-2-hydroxymuconic semialdehyde + H2O => 5-Chloro-2-oxopent-4-enoate + CHO2H; catalysed by 2-hydroxymuconate semialdehyde hydrolase (EC 3.7.1.9); rule bt0040: 1-Aldo/keto-2,4-diene-5-ol to Carboxylate + 1-ene-4-one; reference: Hollender J, Hopp J, Dott W. Appl Environ Microbiol (1997) 63(11): 4567-4572.
14. 5-Chloro-2-hydroxymuconic semialdehyde + NAD+ + OH- => 5-Chloro-2-hydroxymuconate + NADH + H+; catalysed by 2-hydroxymuconic semialdehyde dehydrogenase (EC 1.2.1.32); rule bt0003: Aldehyde to Carboxylate; reference: Hollender J, Hopp J, Dott W. Appl Environ Microbiol (1997) 63(11): 4567-4572.
15. cis-2-Chlorodienelactone => 2-Chloromaleylacetate; catalysed by dienelactone hydrolase (EC 3.1.1.45); rule bt0313: Dienelactone derivative to Maleylacetate derivative; reference: Pathak D, Ollis D. J Mol Biol (1990) 214(2): 497-525.
16. 4-Methylenebut-2-en-4-olide + OH- => cis-Acetylacrylate; catalysed by dienelactone hydrolase (EC 3.1.1.45); rule bt0313: Dienelactone derivative to Maleylacetate derivative; reference: Bruckmann M, Blasco R, Timmis KN, Pieper DH. J Bacteriol (1998) 180(2): 400-2.
17. cis-4-Carboxymethylenebut-2-en-4-olide + H2O => Maleylacetate + H+; catalysed by dienelactone hydrolase (EC 3.1.1.45); rule bt0313: Dienelactone derivative to Maleylacetate derivative; reference: Pathak D, Ollis D. J Mol Biol (1990) 214(2): 497-525.
18. 5-Chloro-2-oxopent-4-enoate + H2O => 5-Chloro-4-hydroxy-2-oxopentanate; catalysed by 5-Chloro-2-oxopent-4-enoate hydratase (EC 4.2.1.-); rule bt0021: 1-Oxo 2- or 3-ene derivative to 1-Oxo-3-hydroxy derivative; reference: Arensdorf JJ, Focht DD. Appl Environ Microbiol (1995) 61(2): 443-7.
19. 5-Chloro-2-hydroxymuconate + H+ => 5-Chloro-2-oxopent-4-enoate + CO2; catalysed by 4-oxalocrotonate decarboxylase (EC 4.1.1.77); reference: Hollender J, Hopp J, Dott W. Appl Environ Microbiol (1997) 63(11): 4567-4572.
20. 2-Chloromaleylacetate + NADH => Maleylacetate + NAD+ + Cl-; catalysed by maleylacetate reductase (EC 1.3.1.32); rule bt0029: organoHalide to RH; reference: Vollmer MD, Stadler-Fritzsche K, Schlomann M. Arch Microbiol (1993) 159(2): 182-8.
21. Maleylacetate + NAD(P)H + H+ => 3-Oxoadipate + NAD(P)+; catalysed by maleylacetate reductase (EC 1.3.1.32); rule bt0149: Maleylacetate derivative to 3-Oxoadipate derivative; reference: Kaschabek SR, Reineke W. J Bacteriol (1995) 177(2): 320-5.
22. 5-Chloro-4-hydroxy-2-oxopentanate => Chloroacetaldehyde + Pyruvate; catalysed by 5-Chloro-4-hydroxy-2-oxopentanate aldolase (EC 4.1.3.-); rule bt0043: 2-Oxo-4-hydroxycarboxylate to Aldehyde + Pyruvate; reference: Arensdorf JJ, Focht DD. Appl Environ Microbiol (1995) 61(2): 443-7.
Shares reactions with the pathways: 2,4,5-Trichlorophenoxyacetic Acid; Bromoxynil (an/aerobic); Chlorobenzene; Nitrophenol Family (an/aerobic); Pentachlorophenol Family.

Text map:
                  2,4-Dichloro-            2,4-Dichloro-
              phenoxyacetate (2,4-D)   phenoxyacetate (2,4-D)
               Alcaligenes eutrophus   Azotobacter chroococcum
                Ralstonia eutropha
                Flavobacterium sp.               |
                 Arthrobacter sp.                |
                        |                        |
                        | 2,4-D/alpha-           | 2,4-D dehalogenase
                        | ketoglutarate          |
                        | dioxygenase            |
                        |                        |
          from the      |\                       v
          Nitrofen      | \             4-Chlorophenoxyacetate
          Pathway       |  \                     |
             |          |   \                    |
             |          |    \                   | 4-chlorophenoxy-
             +---+      |     \                 /| acetate monooxygenase
                 |      |      \               / |
                 |      |       \             /  |
                 v      v        \           /   v
            2,4-Dichlorophenol    \         / 4-Chlorophenol
               |                   \       /     |
               |                   Glyoxylate    |
               |                       |         |
               | 2,4-dichlorophenol    |         | 2,4-dichlorophenol
               | hydroxylase           |         | hydroxylase
               |                       v         |
               |                 Intermediary    |
               |                  Metabolism     |
               |                    (KEGG)       |
               v                                 v
3,5-Dichlorocatechol                      4-Chlorocatechol <------------- from the
        |                                /                \     2,4-Dichloroaniline Pathway
        |                               /                  \
        |                              |           C. testosteroni JH5
        |                              |                    |
        | 3,5-dichlorocatechol         |                    | 4-chlorocatechol
        | 1,2-dioxygenase              |                    | 2,3-dioxygenase
        |                              |                    |
        |                              |                    |         2-hydroxymuconic semialdehyde
        v                              |                    v                 dehydrogenase
 2,4-Dichloro-cis,     from the        |       5-Chloro-2-hydroxymuconic  --------------------> 5-Chloro-2-hydroxy-
   cis-muconate      1,4-Dichloro-     |               semialdehyde                                  muconate
        |            benzene Pathway   |                    |                                           |
        |                    |         |                    | 2-hydroxymuconic                          |
        | dichloromuconate   |         | 4-chlorocatechol   | semialdehyde                              |
        | cycloisomerase     |         | 1,2-dioxygenase    | hydrolase                                 |
        |                    |         |                    |                  4-oxalocrotonate         |
        v                    |         v                    v                    decarboxylase          |
  trans-2-Chloro- <----------+   3-Chloro-cis,       5-Chloro-2-oxo- <----------------------------------+
   dienelactone           +------ cis-muconate        pent-4-enoate
        |                 |            |                    |
        |                 |            |             Ps. cepacia P166
        |                 | muconate   |                    |
        | 2-chlorodiene-  | cyclo-     |                    | 5-chloro-2-oxopent-4-enoate
        | lactone         | isomerase  |                    | hydratase
        | isomerase       |            |                    |
        |                 v            |                    v
        |           Protoanemonin      |           5-Chloro-4-hydroxy-
        |          Pseudomonas sp.     |             2-oxopentanate
        |            strain B13        |                    |
        |                 |            |                    | 5-chloro-4-hydroxy-2-oxopentanate
        v                 | diene-     |                    | aldolase
   cis-2-Chloro-          | lactone    |                    |
   dienelactone           | hydrolase  |                    |
        |                 v            |                    v
        |             cis-Acetyl-      |            Chloroacetaldehyde  +  Pyruvate
        |              acrylate        |                    |                 |
        | chlorodiene-                 | chloromuconate     |                 |
        | lactone                      | cycloisomerase     |                 |
        | hydrolase                    |                    |                 |
        |                              |                    |                 |
        v                              v                    v                 v
2-Chloromaleylacetate       cis-4-Carboxymethylene-       to the         Intermediary
                  \             but-2-en-4-olide    1,2-Dichloroethane    Metabolism
                   \                   |                 Pathway            (KEGG)
                    \                  |
                     \ maleylacetate   | dienelactone
                      \ reductase      | hydrolase
                       \               |
                        \              |
                         \             |
                          \            v
                           Malelyacetate
                                 |
                                 |
                                 | maleylacetate
                                 | reductase
                                 |
                                 |
                                 v
                           3-Oxoadipate
                                 |
                                 |
                                 |
                                 |
                                 |
                                 v
                           Intermediary
                            Metabolism
                              (KEGG)